2-pyrazoline (cpd21908) in ModelSEED biochemistry

formula C3H6N2, charge 0, mass 70.0; SMILES C1=NNCC1; InChIKey MCGBIXXDQFWVDW-UHFFFAOYSA-N

MetaCyc 2-PYRAZOLINE

Formed in:
- pyrazolidine <=> 2 H+ + 2-pyrazoline (rxn24294)
- Acceptor + pyrazolidine <=> 2-pyrazoline + Donor-H2 (rxn45179)
Consumed in:
- 2-pyrazoline => 2 H+ + Pyrazole (rxn24293)
- 2-pyrazoline + Acceptor <=> Pyrazole + Donor-H2 (rxn41712)